Possible Homo sapiens genes, matched automatically to the figure's text: TRNT1, SKP1, CLOCK, RBPJ, TNFSF14, CEBPZ

Caption: Complex regulatory network of cold acclimation, including key components. (A) Light signalling; (B) Circadian regulation; (C) Photoperiodic regulation. Indicates cold acclimation pathway in which HY5 regulates the expression of anthocyanin pathway genes through by Z-box/LTRE to control photo-oxidative stress generated by low temperature. → Indicates cold acclimation pathway in which phytochromes negatively regulates the expression of CBF regulon under high red/far red light condition. Indicates circadian clock-regulated cold acclimation pathway in which CCA1 showed selfregulation activity through alternate splicing event in response to cold and it can form heterodimers with LHY to bind directly to promoter region of CBF genes. Indicates influence of circadian clock over light and photoperiod mediated cold acclimation pathway which is unclear. Indicates photoperiod involvement in cold acclimation pathway which is regulated by the PHY B and the activity of PIF4/7 in response to SD and LD which can repress the CBF expression under LD by direct binding to promoter region. / Width of arrow indicates the expression levels of CBF genes in response to photoperiod. (For detailed explanation please see the text).
Paper: The Influence of Light Quality, Circadian Rhythm, and Photoperiod on the CBF-Mediated Freezing Tolerance. Punyakishore Maibam, et al. Int J Mol Sci. 2013 Jun;14(6):11527-11543. PMC3709746, F1
Pathway figure: Complex regulatory network of cold acclimation, including key components
